Curated chemical-gene interactions, Comparative Toxicogenomics Database
Organism: Mus musculus

Interactions in context:
- the compound inhibits the reaction [PAX3 protein binds to MYF5 promoter] (PMID 24550007)
- the compound promotes the reaction [MYOD1 protein binds to MYOG promoter] (PMID 24550007)
- the compound promotes the reaction [WWTR1 protein binds to MYOD1 protein] (PMID 24550007)
- WWTR1 results in increased susceptibility to the compound (PMID 24550007)

Effects on cell and tissue processes:
- the compound inhibits the reaction [MSTN protein results in increased positive regulation of skeletal muscle tissue development], in Myoblasts, Cell Line (PMID 24550007)
- the compound results in increased positive regulation of skeletal muscle tissue development, in Myoblasts, Cell Line (PMID 24550007)
- the compound results in increased positive regulation of skeletal muscle tissue regeneration, in Muscle, Skeletal (PMID 24550007)

Compound: IBS008738 (MeSH C000588695)
